Text mining of the figure suggests these Homo sapiens genes: TCF3, ASL, ARG1, STAT6, CEBPA, FOLR3, PADI4, LEP

Caption: (A) The pathway illustration of neutrophil degranulation which was the top enriched pathway. (B) The protein-protein interactions between the nine differentially expressed genes and their interactors. The important hubs (LFNG, ARG1, and PLA2G7) were annotated by the red arrows.
Paper: Systematic analysis of coronary artery disease datasets revealed the potential biomarker and treatment target. Yan Shi, et al. Oncotarget. 2017 Aug 15;8(33):54583-54591. PMC5589605, Figure 4
Pathway figure: Systematic analysis of coronary artery disease datasets revealed the potential biomarker and treatment target
